PAWR (pro-apoptotic WT1 regulator)
Homo sapiens, PhosphoSitePlus regulatory sites

Protein type: Apoptosis
UniProt: Q96IZ0

Modified sites with a known effect (2):
- T163 phosphorylation: LREKRRStGVVNIPA | process: signaling pathway regulation | PMID 31834925
- S231 phosphorylation: GRYKSTTsVSEEDVS | process: apoptosis, inhibited | PMID 24457960
